Organism: Pseudomonas aeruginosa PAO1
Location: Cytoplasmic Membrane
General function: oxidation-reduction process
Specific function: oxidoreductase activity, acting on paired donors, with incorporation or reduction of molecular oxygen, heme binding, iron ion binding, monooxygenase activity, protein binding

Protein: probable cytochrome P450 (PA2475)